Causal activity model. Organism: Danio rerio.

1. activity of oxr1b [PMID 34111665]
   is causally upstream of or within regulation of response to oxidative stress [PMID 34111665]

2. activity of oxr1b [PMID 34111665]
   is causally upstream of or within regulation of apoptotic process [PMID 34111665]
Other statements:
- molecular_function
- oxr1b
- regulation of apoptotic process
- regulation of response to oxidative stress

Gene products: oxr1b

Model: Regulation of response to oxidative stress enabled by oxr1b Drer